Pathway: ubiquinone biosynthesis
Organism: Alkalilimnicola ehrlichii (strain ATCC BAA-1101 / DSM 17681 / MLHE-1)

Class: Cofactor biosynthesis

Member: 4-hydroxybenzoate octaprenyltransferase, gene ubiA (Mlg_2438), UniProt Q0A5V9, EC 2.5.1.39
  all-trans-octaprenyl diphosphate + 4-hydroxybenzoate = 4-hydroxy-3-(all-trans-octaprenyl)benzoate + diphosphate [RHEA:27782]
  Cofactors: Mg(2+)
  Location: Cell inner membrane; Multi-pass membrane protein
  Function: Catalyzes the prenylation of para-hydroxybenzoate (PHB) with an all-trans polyprenyl group. Mediates the second step in the final reaction sequence of ubiquinone-8 (UQ-8) biosynthesis, which is the condensation of the polyisoprenoid side chain with PHB, generating the first membrane-bound Q intermediate 3-octaprenyl-4-hydroxybenzoate.
  Evidence for the pathway: by sequence model
Member: Probable chorismate pyruvate-lyase, gene ubiC (Mlg_2439), UniProt Q0A5V8, EC 4.1.3.40
  chorismate = 4-hydroxybenzoate + pyruvate [RHEA:16505]
  Location: Cytoplasm
  Evidence for the pathway: by sequence model
Member: 3-octaprenyl-4-hydroxybenzoate carboxy-lyase, gene ubiD (Mlg_2531), UniProt Q0A5L6, EC 4.1.1.98
  a 4-hydroxy-3-(all-trans-polyprenyl)benzoate + H(+) = a 2-(all-trans-polyprenyl)phenol + CO2 [RHEA:41680]
  Cofactors: prenylated FMN, Mn(2+)
  Location: Cell membrane; Peripheral membrane protein
  Evidence for the pathway: by sequence model
Member: Ubiquinone biosynthesis O-methyltransferase, gene ubiG (Mlg_0910), UniProt Q0AA73, EC 2.1.1.222, 2.1.1.64
  a 3-demethylubiquinol + S-adenosyl-L-methionine = a ubiquinol + S-adenosyl-L-homocysteine + H(+) [RHEA:44380]
  a 3-(all-trans-polyprenyl)benzene-1,2-diol + S-adenosyl-L-methionine = a 2-methoxy-6-(all-trans-polyprenyl)phenol + S-adenosyl-L-homocysteine + H(+) [RHEA:31411]
  Function: O-methyltransferase that catalyzes the 2 O-methylation steps in the ubiquinone biosynthetic pathway.
  Evidence for the pathway: by sequence model
